Curated chemical-gene interactions, Comparative Toxicogenomics Database
Organism: Homo sapiens

The compound results in increased expression of mRNA:
- CCNA2, RXRA (PMID 14738865)

The compound results in decreased activity of protein:
- POLA1 (PMID 224865)

The compound results in increased expression of protein:
- TNFRSF8 (PMID 12441127)

Interactions in context:
- Caffeine promotes the reaction [the compound promotes the reaction [PRKDC protein results in increased phosphorylation of and results in increased activity of CHEK2 protein]] (PMID 18158334)
- the compound inhibits the reaction [Docetaxel results in increased expression of H2AX protein] (PMID 20878124)
- XRCC4 results in decreased susceptibility to the compound (PMID 21785230)

Effects on cell and tissue processes:
- the compound inhibits the reaction [Gemcitabine results in increased apoptotic DNA fragmentation], in Blood Cells, Cell Line (PMID 7481840)
- the compound inhibits the reaction [Docetaxel results in increased apoptotic process], in Lung, Cell Line, Tumor (PMID 20878124)
- the compound inhibits the reaction [Gemcitabine results in increased apoptotic process], in Blood Cells, Cell Line (PMID 7481840)
- the compound promotes the reaction [Sirolimus results in increased apoptotic process], in Mammary Glands, Human, Cell Line, Tumor (PMID 17700525)
- the compound inhibits the reaction [Paclitaxel results in decreased cell cycle], in HeLa Cells (PMID 18451153)
- the compound inhibits the reaction [Paclitaxel results in decreased cell cycle], in HCT116 Cells (PMID 18451153)
- the compound inhibits the reaction [Paclitaxel results in decreased cell cycle], in Breast, Cell Line, Tumor (PMID 18451153)
- the compound inhibits the reaction [Paclitaxel results in decreased cell cycle], in Ovary, Cell Line, Tumor (PMID 18451153)
- the compound results in decreased cell cycle, in HL-60 Cells (PMID 12441127)
- the compound results in decreased cell cycle, in Mammary Glands, Human, Cell Line, Tumor (PMID 17700525)
- the compound results in decreased cell cycle, in Cell Line, Tumor (PMID 8463339)
- Pentoxifylline inhibits the reaction [the compound results in decreased cell cycle], in Cell Line, Tumor (PMID 8463339)
- the compound results in increased cell differentiation, in Cell Line, Tumor (PMID 2457505)
- the compound results in decreased cell population proliferation, in Lymphocytes, Cells, Cultured (PMID 1709825)
- the compound results in increased cellular response to DNA damage stimulus, in Blood (PMID 24269554)
- the compound results in increased cellular response to toxic substance, in Keratinocytes (PMID 29502735)
- the compound results in increased cellular response to toxic substance, in Fibroblasts (PMID 29502735)
- [the compound results in increased cellular response to toxic substance] which results in increased susceptibility to 9,10-Dimethyl-1,2-benzanthracene, in Keratinocytes (PMID 29502735)
- [the compound results in increased cellular response to toxic substance] which results in increased susceptibility to 9,10-Dimethyl-1,2-benzanthracene, in Fibroblasts (PMID 29502735)
- [the compound results in increased cellular response to toxic substance] which results in increased susceptibility to Benzo(a)pyrene, in Keratinocytes (PMID 29502735)
- [the compound results in increased cellular response to toxic substance] which results in increased susceptibility to Benzo(a)pyrene, in Fibroblasts (PMID 29502735)
- [the compound results in increased cellular response to toxic substance] which results in increased susceptibility to Diethylhexyl Phthalate, in Keratinocytes (PMID 29502735)
- [the compound results in increased cellular response to toxic substance] which results in increased susceptibility to Mitomycin, in Keratinocytes (PMID 29502735)
- [the compound results in increased cellular response to toxic substance] which results in increased susceptibility to Mitomycin, in Fibroblasts (PMID 29502735)
- the compound results in decreased DNA biosynthetic process, in HeLa Cells (PMID 224865)
- the compound inhibits the reaction [[CX 3543 results in increased DNA catabolic process, endonucleolytic] which results in increased expression of TP53BP1 protein], in HCT116 Cells (PMID 28211448)
- the compound inhibits the reaction [[CX 5461 results in increased DNA catabolic process, endonucleolytic] which results in increased expression of TP53BP1 protein], in HCT116 Cells (PMID 28211448)
- [the compound results in decreased positive regulation of mitotic cell cycle phase transition] which results in increased mitotic S phase, in Embryo, Mammalian, Fibroblasts, Cells, Cultured (PMID 11316812)
- the compound results in increased negative regulation of DNA repair, in Keratinocytes (PMID 29502735)
- the compound results in increased negative regulation of DNA repair, in Fibroblasts (PMID 29502735)
- the compound results in decreased positive regulation of cell population proliferation, in Pulmonary Artery, Endothelial Cells, Cells, Cultured (PMID 24614111)
- the compound results in decreased positive regulation of mitotic cell cycle phase transition, in Embryo, Mammalian, Fibroblasts, Cells, Cultured (PMID 11316812)

Compound: Aphidicolin (MeSH D016590)
